# The Chrysophsin (Chrysophsin) Family (TC 1.C.88)

Transporter Classification Database family. Class 1: Channels/Pores; subclass 1.C: Pore-Forming Toxins (Proteins and Peptides). 3 transport systems.

1.C.88.1.1  Chrysophsin 1, Chy1EukaryotesChy1 of Chrysophrys major (P83545)
Substrates: molecule
Protein: P83545 - Chrysophsin-1 - Pagrus major (Red seabream) (Chrysophrys major) - Secreted
PMIDs: 12581207
Pfam: PF08107

1.C.88.1.2  Chrysophsin 2, Chy2EukaryotesChy2 of Chrysophrys major (P83546)
Substrates: molecule
Protein: P83546 - Chrysophsin-2 - Pagrus major (Red seabream) (Chrysophrys major) - Secreted
PMIDs: 12581207
Pfam: PF08107

1.C.88.1.3  Chrysophsin 3, Chy3EukaryotesChy3 of Chrysophrys major (P83547)
Substrates: molecule
Protein: P83547 - Chrysophsin-3 - Pagrus major (Red seabream) (Chrysophrys major) - Secreted
PMIDs: 12581207